Type: synthetic organic

Targets:
H3 receptor [Hrh3] (antagonist; pKi 8.8-9.1; rat; PMID 11714875, 12393057)
H3 receptor [HRH3] (antagonist, non-selective; pKi 8.2-8.7; human; PMID 11714875, 12393057)
H4 receptor [HRH4] (antagonist; pKi 7.7; human; PMID 11179436)

Ligand: iodophenpropit